Ligand: compound 3 [PMID: 14640538]
Type: synthetic organic

Targets:
1. Carboxypeptidase B1 (tissue) [CPB1] (inhibitor, inhibition; pIC50 8.1; human; PMID 14640538)
2. Carboxypeptidase B2 (plasma) [CPB2] (inhibitor, inhibition; pIC50 6.7; human; PMID 14640538)
3. Carboxypeptidase M [CPM] (inhibitor, inhibition; pIC50 7.9; human; PMID 14640538)
4. Carboxypeptidase N, polypeptide 1 [CPN1] (inhibitor, inhibition; pIC50 7.8; human; PMID 14640538)